MNXR112289: tetrahydropalmatine:oxygen oxidoreductase

Reaction: palmatine + 2 H2O2 = H(+) + (S)-tetrahydropalmatine + 2 O2
Mass and charge balanced.
Compounds:
- palmatine (MNXM1849; chebi:16096), C21H22NO4, charge 1, SMILES COC1=CC2=C(C=C1OC)C1=[N+](C=C3C(=C1)C=CC(OC)=C3OC)CC2
- H2O2 (MNXM732620; chebi:16240), H2O2, charge 0, SMILES [H]OO[H]
- H(+) (MNXM1; mnx:PROTON), H, charge 1, SMILES [H+]
- (S)-tetrahydropalmatine (MNXM3369; chebi:16563), C21H25NO4, charge 0, SMILES COC1=CC2=C(C=C1OC)[C@@H]1CC3=CC=C(OC)C(OC)=C3CN1CC2
- O2 (MNXM735438; chebi:15379), O2, charge 0, SMILES O=O
EC numbers: 1.3.3.8 (tetrahydroberberine oxidase)

The same reaction in each source database:
- KEGG R08795 (tetrahydropalmatine:oxygen oxidoreductase): Tetrahydropalmatine + 2 Oxygen + H+ <=> Palmatine + 2 Hydrogen peroxide
- MetaCyc RXN-8699: H+ + (S)-tetrahydropalmatine + 2 dioxygen => palmatine + 2 hydrogen peroxide
- ModelSEED rxn13952 (tetrahydropalmatine:oxygen oxidoreductase; R08795): 2 O2 + H+ + Tetrahydropalmatine = 2 H2O2 + Palmatine
- ModelSEED rxn25081 (RXN-8699.v; tetrahydropalmatine:oxygen oxidoreductase): 2 O2 + H+ + Tetrahydropalmatine = 2 H2O2 + Palmatine
